Biotransformation rule bt0334: aliphatic Methyl [H2] -> primary Alcohol (EAWAG-BBD)

Aerobic Likelihood: Neutral
EAWAG-BBD Reaction(s):
- 2,2-Dimethyl-3-pentanone (CCC(=O)C(C)(C)C) + O2 + 2H+ + 2e- => 1-Hydroxy-4,4-dimethylpentan-3-one (CC(C)(C)C(=O)CCO) + H2O; catalysed by pinacolone 5-monooxygenase (EC 1.14.-.-); reference: Solano-Serena F, Marchal R, Heiss S, Vandecasteele JP. J Appl Microbiol (2004) 97(3): 629-39.
- n-Octane (CCCCCCCC) + Reducedrubredoxin + O2 => 1-Octanol (CCCCCCCCO) + Oxidizedrubredoxin + H2O; catalysed by alkane 1-monooxygenase (EC 1.14.15.3); reference: Peters J, Witholt B. Biochim Biophys Acta (1994) 1196(2): 145-53.
Comments:
This rule handles aliphatic methyl groups where the alpha carbon has two hydrogen atoms attached to it.
Similarities:
bt0036: aromatic Methyl --> primary Alcohol
bt0332: aliphatic Methyl [H0] --> primary Alcohol
bt0333: aliphatic Methyl [H1] --> primary Alcohol
Enzymes whose known reactions match this rule in silico (enviLink):  (EC 1.14.-.-); jasmonic acid 12-hydroxylase (EC 1.14.13.228); butane monooxygenase (soluble) (EC 1.14.13.230); leukotriene-E4 20-monooxygenase (EC 1.14.13.34); alkane 1-monooxygenase (EC 1.14.15.3).